Organism: Staphylococcus haemolyticus (strain JCSC1435)

Sub-pathway: protein N(6)-(lipoyl)lysine from octanoyl-[acyl-carrier-protein]
Member: Lipoyl synthase, gene lipA (SH2028), UniProt Q4L4T8, EC 2.8.1.8
  [[Fe-S] cluster scaffold protein carrying a second [4Fe-4S](2+) cluster] + N(6)-octanoyl-L-lysyl-[protein] + 2 oxidized [2Fe-2S]-[ferredoxin] + 2 S-adenosyl-L-methionine + 4 H(+) = [[Fe-S] cluster scaffold protein] + N(6)-[(R)-dihydrolipoyl]-L-lysyl-[protein] + 4 Fe(3+) + 2 hydrogen sulfide + 2 5'-deoxyadenosine + 2 L-methionine + 2 reduced [2Fe-2S]-[ferredoxin] [RHEA:16585]
  Cofactors: [4Fe-4S] cluster
  Location: Cytoplasm
  Function: Catalyzes the radical-mediated insertion of two sulfur atoms into the C-6 and C-8 positions of the octanoyl moiety bound to the lipoyl domains of lipoate-dependent enzymes, thereby converting the octanoylated domains into lipoylated derivatives.
  Evidence for the pathway: by sequence model

Pathway: protein lipoylation via endogenous pathway (protein modification) in Staphylococcus haemolyticus (strain JCSC1435).
